MNXR168850: reaction in the MetaNetX namespace

Reaction: NH4(+) + 3-phenylpyruvate = L-threo-3-phenylserine
Mass and charge balanced.

The same reaction in each source database:
- Rhea 46328: L-threo-3-phenylserine = 3-phenylpyruvate + NH4(+)
